MNXR179798: R_acetyl_CoA_enzyme_N6__dihydrolipoyl_lysine_S_acetyltransferase

Reaction: acetyl-CoA (MNXM1104266) + Enzyme N6-(dihydrolipoyl)lysine (MNXM731220) = CoA (MNXM727276) + [Dihydrolipoyllysine-residue acetyltransferase] S-acetyldihydrolipoyllysine (MNXM738856)
Not balanced or not checked.

The same reaction in each source database:
- ModelSEED rxn31433 (R_acetyl_CoA_enzyme_N6__dihydrolipoyl_lysine_S_acetyltransferase; R_R02569_m; R_acetyl_CoA_enzyme_N6_dihydrolipoyl_lysine_S_acetyltransferase): Acetyl-CoA + Enzyme N6-(dihydrolipoyl)lysine = CoA + [Dihydrolipoyllysine-residue acetyltransferase] S-acetyldihydrolipoyllysine
